Curated chemical-gene interactions, Comparative Toxicogenomics Database
Organism: Cavia porcellus

Interactions in context:
- the compound binds to and results in decreased activity of CYSLTR1 protein (PMID 10509933)

Compound: CP 199330 (MeSH C122098)
